BRWD3 (Homo sapiens): relations recorded in Comparative Toxicogenomics Database
Pathway Commons computed the links between genes from records about chemicals. Many just mean that two genes share a chemical or a treatment in the cited papers.

BRWD3 has its expression controlled by PPARA [PMID 19710929].
BRWD3 has its state changed by AQP7 [PMID 11972053, 32406909]; AQP9 [PMID 11972053, 19341753, 32406909]; AS3MT [PMID 28537708, 32406909]; CTSL [PMID 23968587, 32406909]; GSTO1 [PMID 16930657, 32406909]; PNP [PMID 12928150, 19248796, 32406909]; SLCO1B1 [PMID 16479312, 32406909].
BRWD3 is affected by (-)-epigallocatechin 3-gallate [PMID 22079256]; CGP 52608 [PMID 28238834]; FR900359 [PMID 37730182]; Resveratrol [PMID 23557933]; aflatoxin B1 [PMID 30157460]; aristolochic acid A [PMID 33212167]; arsenite(3-) [PMID 32406909]; benzo[a]pyrene [PMID 20106945, 21632981, 22228805, 27901495]; chromium(6+) [PMID 30690063]; ethyl methanesulfonate [PMID 23649840]; methyl methanesulfonate [PMID 23649840]; paracetamol [PMID 29067470]; pirinixic acid [PMID 19710929]; potassium chromate [PMID 22079256, 22714537]; silicon dioxide [PMID 25895662]; sodium arsenite [PMID 34032870]; temozolomide [PMID 31758290]; thimerosal [PMID 27188386]; urethane [PMID 28818685]; valproic acid [PMID 17963808, 23179753, 28001369]; vorinostat [PMID 27188386].
BRWD3 is in a complex with G3BP1; RORA.